MVK: innate immunity interactions
Curated in InnateDB. Organism: Homo sapiens.

- MVK physically associates with MVK (physical association). pull down, T cell, embryonic kidney cell line, PMID 16189514; affinity chromatography technology, PMID 16189514